Ortholog: 5-aminopentanamidase
KEGG ortholog K01506
Symbol: davA
EC: 3.5.1.30

Reactions catalysed
* 5-Aminopentanamide + H2O <=> 5-Aminopentanoate + Ammonia (R02273)

Pathways
* Lysine degradation (map00310)
* Metabolic pathways (map01100)
* Microbial metabolism in diverse environments (map01120)

Modules
* Lysine degradation, bacteria, L-lysine => glutarate => succinate/acetyl-CoA (M00957)

Functional classification
* Enzymes > 3. Hydrolases > 3.5  Acting on carbon-nitrogen bonds, other than peptide bonds > 3.5.1  In linear amides > 3.5.1.30  5-aminopentanamidase

Genes in model organisms
* Pseudomonas aeruginosa PAO1: PA2074

Cross-references
* COG: COG0388
* GO: 0047588

References
* Revelles O et al. Multiple and interconnected pathways for L-lysine catabolism in Pseudomonas putida KT2440. J Bacteriol 187:7500-10 (2005) doi:10.1128/JB.187.21.7500-7510.2005
